# NPM2
Organism: Homo sapiens
Identifier: Q86SE8
Protein name: Nucleoplasmin-2

Regulation collected from pathway and interaction resources:
- Binding partners, no direction known: NPM1 [HINT, HuRI, IntAct; PMID 26871637, 33961781, 25416956, 31515488]; NPM3 [HINT, IntAct; PMID 33961781, 25416956, 31515488]

Intercellular roles and location: intracellular